SynGO synapse annotation of Nrxn3
Organism: Mus musculus
Type: Gene Ontology causal activity model
Rationale: In inhibitory olfactory bulb synapses, the neurexin-3a/b deletion caused a selective decrease in presynaptic GABA release (Fig. 7) without a change in postsynaptic receptor composition (Fig. 6). 1/11/2017 Pim - The paper uses DKO of neurexin-3alpha and neurexin-3beta genes (Fig.6/7) Data on the neurexin-3alpha is also included in Supplementary Fig. 2. Overall, the data for this paper directly supports a role for neurexin-3alpha, and a IGI relation of neurexin-3beta that is based on supposed functional redundancy between paralogs and author intent. - Authors note: '"The constitutive ablation of Nrxn3α phenocopied the GABA release phenotype observed in Nrxn3α/β cKO cultured olfactory bulb neurons, suggesting that only Nrxn3α is essential for GABA release in granule cell neurons". Experimental description: Conditional KO mice were studied

Annotated activities:
1. activity of Nrxn3 [PMID 26030848]
   part of: presynaptic modulation of chemical synaptic transmission (occurs in GABA-ergic synapse (part of olfactory bulb)) [PMID 26030848]

Gene products: Nrxn3